AMP biosynthesis via salvage pathway in Hahella chejuensis (strain KCTC 2396)

Class: Purine metabolism

Sub-pathway: AMP from ADP
Step 1 of 1: Adenylate kinase, gene adk (HCH_01814), UniProt Q2SL21, EC 2.7.4.3
  AMP + ATP = 2 ADP [RHEA:12973]
  Location: Cytoplasm
  Function: Catalyzes the reversible transfer of the terminal phosphate group between ATP and AMP. Plays an important role in cellular energy homeostasis and in adenine nucleotide metabolism.
  Evidence for the pathway: by sequence model
